(Gal)6 (Glc)1 (Cer)1
KEGG glycan G02865

[Properties]
  Mass: 1135 (Cer)
  Composition: (Gal)6 (Glc)1 (Cer)1

[Classification]
  Lipids > SP  Sphingolipids > SP05 Neutral glycosphingolipids > SP0502 Galalpha1-4Galbeta1-4Glc- (Globo series)

[Cross-references]
  CCSD
  GlyTouCan: G61849OD
  LIPIDMAPS: LMSP0502AW00
  JCGGDB: JCGG-STR000236
